KARS1: pathway-derived functional interactions
Reactome functional interaction network. Organism: Homo sapiens.

- KARS1 is acted on by [activation] KIT, KITLG.
- KARS1 is acted on by [catalysis] MAPK1, MAPK3.
- KARS1 is functionally linked, without direction, to [same complex, shared input] HINT1, MITF.
- KARS1 is functionally linked, without direction, to [same complex] AIMP1, AIMP2, DARS1, EEF1E1, EPRS1, IARS1, LARS1, MARS1, QARS1, RARS1.